Organism: Rhizorhabdus wittichii (strain DSM 6014 / CCUG 31198 / JCM 15750 / NBRC 105917 / EY 4224 / RW1) (Sphingomonas wittichii)

Member: Thymidylate synthase, gene thyA (Swit_3787), UniProt A5VCW6, EC 2.1.1.45
  dUMP + (6R)-5,10-methylene-5,6,7,8-tetrahydrofolate = 7,8-dihydrofolate + dTMP [RHEA:12104]
  Location: Cytoplasm
  Function: Catalyzes the reductive methylation of 2'-deoxyuridine-5'-monophosphate (dUMP) to 2'-deoxythymidine-5'-monophosphate (dTMP) while utilizing 5,10-methylenetetrahydrofolate (mTHF) as the methyl donor and reductant in the reaction, yielding dihydrofolate (DHF) as a by-product. This enzymatic reaction provides an intracellular de novo source of dTMP, an essential precursor for DNA biosynthesis.
  Evidence for the pathway: by sequence model

Pathway: dTTP biosynthesis (pyrimidine metabolism) in Rhizorhabdus wittichii (strain DSM 6014 / CCUG 31198 / JCM 15750 / NBRC 105917 / EY 4224 / RW1) (Sphingomonas wittichii).
